omega-hydroxy-beta-dihydromenaquinone-9 sulfotransferase
KEGG ortholog K22905
Symbol: stf3
EC: 2.8.2.40

## Functional classification
* KEGG Orthology (KO) > Not Included in Pathway or Brite > Unclassified: metabolism > Enzymes with EC numbers
* Enzymes > 2. Transferases > 2.8  Transferring sulfur-containing groups > 2.8.2  Sulfotransferases > 2.8.2.40  omega-hydroxy-beta-dihydromenaquinone-9 sulfotransferase

## Genes in model organisms
* Mycobacterium tuberculosis H37Rv: Rv2267c

## References
* Sogi KM et al. Biosynthesis and Regulation of Sulfomenaquinone, a Metabolite Associated with Virulence in Mycobacterium tuberculosis. ACS Infect Dis 2:800-806 (2016) PMID:27933784
